Arachidonic Acid
Equus caballus, Comparative Toxicogenomics Database, MeSH D016718

Interactions in context:
- ALB protein inhibits the reaction [MB protein modified form results in increased oxidation of Arachidonic Acid] (PMID 2498331)
- CYCS protein modified form results in increased oxidation of Arachidonic Acid (PMID 2498331)
- [CYCS protein modified form results in increased oxidation of Arachidonic Acid] which results in increased chemical synthesis of Malondialdehyde (PMID 2498331)
- Butylated Hydroxytoluene inhibits the reaction [MB protein modified form results in increased oxidation of Arachidonic Acid] (PMID 2498331)
- Butylated Hydroxytoluene inhibits the reaction [[MB protein modified form results in increased oxidation of Arachidonic Acid] which results in increased chemical synthesis of Malondialdehyde] (PMID 2498331)
- Masoprocol inhibits the reaction [MB protein modified form results in increased oxidation of Arachidonic Acid] (PMID 2498331)
- Masoprocol inhibits the reaction [[MB protein modified form results in increased oxidation of Arachidonic Acid] which results in increased chemical synthesis of Malondialdehyde] (PMID 2498331)
- [MB protein modified form co-treated with Arachidonic Acid] results in increased metabolism of Oxygen (PMID 2498331)
- MB protein modified form results in increased oxidation of Arachidonic Acid (PMID 2498331)
- [MB protein modified form results in increased oxidation of Arachidonic Acid] which results in increased chemical synthesis of Malondialdehyde (PMID 2498331)
- Nonidet P-40 inhibits the reaction [[MB protein modified form co-treated with Arachidonic Acid] results in increased metabolism of Oxygen] (PMID 2498331)
- Nonidet P-40 inhibits the reaction [MB protein modified form results in increased oxidation of Arachidonic Acid] (PMID 2498331)
- Octoxynol inhibits the reaction [[MB protein modified form co-treated with Arachidonic Acid] results in increased metabolism of Oxygen] (PMID 2498331)
- Octoxynol inhibits the reaction [MB protein modified form results in increased oxidation of Arachidonic Acid] (PMID 2498331)
- Polysorbates inhibits the reaction [[MB protein modified form co-treated with Arachidonic Acid] results in increased metabolism of Oxygen] (PMID 2498331)
- Polysorbates inhibits the reaction [MB protein modified form results in increased oxidation of Arachidonic Acid] (PMID 2498331)
- Protons promotes the reaction [MB protein modified form results in increased oxidation of Arachidonic Acid] (PMID 2498331)
- Protons promotes the reaction [[MB protein modified form results in increased oxidation of Arachidonic Acid] which results in increased chemical synthesis of Malondialdehyde] (PMID 2498331)
- Sodium Dodecyl Sulfate inhibits the reaction [[MB protein modified form co-treated with Arachidonic Acid] results in increased metabolism of Oxygen] (PMID 2498331)
- Sodium Dodecyl Sulfate inhibits the reaction [MB protein modified form results in increased oxidation of Arachidonic Acid] (PMID 2498331)
- Sulfhydryl Compounds inhibits the reaction [MB protein modified form results in increased oxidation of Arachidonic Acid] (PMID 2498331)
- Sulfhydryl Compounds inhibits the reaction [[MB protein modified form results in increased oxidation of Arachidonic Acid] which results in increased chemical synthesis of Malondialdehyde] (PMID 2498331)
